Reaction: UDP-N-acetyl-D-mannosamine-3-N (MNXM13223) = UDP-N-acetyl-D-mannosamine (2NAc3N) acid (MNXM9208)
Not balanced or not checked.
Compounds:
- UDP-N-acetyl-D-mannosamine-3-N (MNXM13223; seedM:cpd17096)
- UDP-N-acetyl-D-mannosamine (2NAc3N) acid (MNXM9208; seedM:cpd17094)

The same reaction in each source database:
- ModelSEED: UDP-N-acetyl-D-mannosamine-3-N = H+ + UDP-N-acetyl-D-mannosamine (2NAc3N) acid

Names: UDP-N-acetyl-mannosamine-3-N dehydrogenase; UACMAN3ND

Source identifiers: ModelSEED rxn13911
MetaNetX MNXR137823
